GNAL: pathway-derived functional interactions
Reactome functional interaction network. Organism: Homo sapiens.

GNAL acts on and is acted on by [activation, catalysis, same complex, shared input] ADCY1, ADCY2, ADCY3, ADCY4, ADCY5, ADCY6, ADCY7, ADCY8, ADCY9.
GNAL is acted on by [activation] ESR1, ESR2, LPAR4.
GNAL is functionally linked, without direction, to [same complex, shared input] ADRB1, ADRB2, ADRB3, EDN1, EDNRA, GNAT3, GNG10, GNG12, GNG2, GNG3, GNG4, GNG5, GNG7, GNG8, GNGT1, GNGT2, HRH2, HTR4, HTR6, HTR7, OR10A6, OR10G3, OR10G4, OR10G7, OR10H2, OR10H5, OR10J5, OR10S1, OR10X1, OR11A1, OR11H4, OR11H6, OR13C3, OR14A2, OR14J1, OR1A1, OR1C1, OR1D2, OR1D5, OR1E1, OR1N2, OR2A1, OR2A25, OR2A7, OR2AT4, OR2B11, OR2C1, OR2F1, OR2J1, OR2J2, OR2J3, OR2L13, OR2M2, OR2M7, OR2S2, OR2T1, OR2T4, OR2W1, OR2W3, OR3A1, OR4C12, OR4D2, OR4F17, OR4L1, OR4Q3, OR51B5, OR51D1, OR51E1, OR51E2, OR51L1, OR52B6, OR56A4, OR5AL1, OR5D14, OR5K1, OR5P3, OR6F1, OR6P1, OR7C1, OR7D4, OR7G2, OR8B3, OR8D1, OR8K3, OR8U8, OR9G1.
GNAL is functionally linked, without direction, to [same complex] GNB1, GNG13.
GNAL is inhibited by (-) [inhibition, same complex, shared input] GNAI1, GNAI2, GNAI3.